SYP (Homo sapiens): relations recorded in Comparative Toxicogenomics Database
Gene-to-gene relations here were derived automatically, often by joining two papers through a shared chemical. They need not mean that one gene acts on the other.

SYP has its expression controlled by APP [PMID 31843630]; ASCL1 [PMID 20554700]; CYP2E1 [PMID 28385499]; FGF8 [PMID 17085092]; SHH [PMID 17085092]; SYP-AS1 [PMID 33656867].
SYP is affected by 4,4'-sulfonyldiphenol [PMID 31601247]; 4-hydroxynon-2-enal [PMID 12419474]; 9-cis-retinoic acid [PMID 36805303]; CGP 52608 [PMID 28238834]; Copper [PMID 20931265]; Mipafox [PMID 27939611]; N(alpha)-methyl-L-tryptophan [PMID 31054353]; Resveratrol [PMID 18592012, 21161674]; abacavir [PMID 19358275]; all-trans-retinoic acid [PMID 17085092, 20865013, 23903816, 34627992, 36805303]; aluminium sulfate (anhydrous) [PMID 15961160]; antimycin A [PMID 33512557]; atrazine [PMID 22378314]; benzo[a]pyrene [PMID 27901495]; bisphenol A [PMID 31601247, 31715268, 32512148]; cisplatin [PMID 23558232, 27392435]; cyclosporin A [PMID 27989131]; deguelin [PMID 33512557]; ethanol [PMID 28385499, 35181401]; fonofos [PMID 22847954]; fulvestrant [PMID 31601247]; hydralazine [PMID 17183730]; hydrogen peroxide [PMID 12419474]; lead(0) [PMID 26660114, 28903495, 31843630]; lipopolysaccharide [PMID 21161674].
SYP is affected by methamphetamine [PMID 14657756, 19409439]; methylmercury chloride [PMID 21385734, 27729293]; naphthalene; paracetamol [PMID 29067470]; paraoxon [PMID 27939611]; parathion [PMID 22847954]; pirinixic acid [PMID 20813756, 25270620, 28385499]; pyrimidifen [PMID 33512557]; pyrrolidine dithiocarbamate [PMID 21161674]; rotenone [PMID 32481507, 33512557]; sodium fluoride [PMID 30130557]; terbufos [PMID 22847954]; thiosemicarbazone [PMID 20931265]; trichlorfon [PMID 27939611]; tunicamycin [PMID 29453283]; urethane [PMID 28818685]; valproic acid [PMID 17183730, 21427059, 29154799].
SYP is in a complex with RORA.